A KEGG ortholog group

Functional classification
KEGG Orthology (KO) > Brite Hierarchies > Protein families: genetic information processing > Membrane trafficking
KEGG Orthology (KO) > Brite Hierarchies > Protein families: genetic information processing > Mitochondrial biogenesis
Membrane trafficking > Autophagy > Cytoplasm to vacuolar targeting (CVT) pathway > Other Cvt associated proteins
Membrane trafficking > Autophagy > Other autophagy associated proteins > Micronucleophagy
Mitochondrial biogenesis > Mitochondrial quality control factors > Mitophagy factors > Autophagy-related proteins

This ortholog is vacuolar protein 8.
KEGG ortholog K08332
Symbol: VAC8

Genes in model organisms
Saccharomyces cerevisiae (budding yeast): VAC8
Schizosaccharomyces pombe (fission yeast): vac8

References
Wang YX et al. Vac8p, a vacuolar protein with armadillo repeats, functions in both vacuole inheritance and protein targeting from the cytoplasm to vacuole. J Cell Biol 140:1063-74 (1998) PMID:9490720
